Drug: Hydrocortisone sodium succinate (JP18/USP)
KEGG drug D00978
Also called: A-hydrocort (TN); Solu-cortef (TN)

## Properties
- Formula: C25H33O8. Na
- Exact mass: 484.2073
- Mol weight: 484.51

## Efficacy
- Anti-inflammatory, Glucocorticoid receptor agonist

## Diseases
- Asthma
- Atopic dermatitis
- Contact dermatitis
- Perennial or seasonal allergic rhinitis
- Bullous dermatitis herpetiformis
- Mycosis fungoides
- Pemphigus
- Severe erythema multiforme
- Stevens-Johnson syndrome
- Ulcerative colitis
- Acquired (autoimmune) hemolytic anemia
- Diamond-Blackfan anemia
- Pure red cell aplasia
- Multiple sclerosis
- Nephrotic syndrome
- Pulmonary tuberculosis
- Ankylosing spondylitis
- Psoriatic arthritis
- Rheumatoid arthritis
- Juvenile rheumatoid arthritis
- Dermatomyositis
- Temporal arteritis
- Polymyositis
- Systemic lupus erythematosus

## Targets
- NR3C1 (GR)

## Pathways of the targets
- Neuroactive ligand-receptor interaction (hsa04080)

## Metabolism
- Enzyme: CYP3A

## Class
- Anti-inflammatory
- DG01955  Corticosteroid
- DG02068  Glucocorticoid
- Dermatological agent
- DG03243  Atopic dermatitis agent
- Metabolizing enzyme substrate
- DG01633  CYP3A/CYP3A4 substrate

## Classification
- Anatomical Therapeutic Chemical (ATC) classification > A ALIMENTARY TRACT AND METABOLISM > A01 STOMATOLOGICAL PREPARATIONS > A01A STOMATOLOGICAL PREPARATIONS > A01AC Corticosteroids for local oral treatment > A01AC03 Hydrocortisone
- Anatomical Therapeutic Chemical (ATC) classification > A ALIMENTARY TRACT AND METABOLISM > A07 ANTIDIARRHEALS, INTESTINAL ANTIINFLAMMATORY/ANTIINFECTIVE AGENTS > A07E INTESTINAL ANTIINFLAMMATORY AGENTS > A07EA Corticosteroids acting locally > A07EA02 Hydrocortisone
- Anatomical Therapeutic Chemical (ATC) classification > C CARDIOVASCULAR SYSTEM > C05 VASOPROTECTIVES > C05A AGENTS FOR TREATMENT OF HEMORRHOIDS AND ANAL FISSURES FOR TOPICAL USE > C05AA Corticosteroids > C05AA01 Hydrocortisone
- Anatomical Therapeutic Chemical (ATC) classification > D DERMATOLOGICALS > D07 CORTICOSTEROIDS, DERMATOLOGICAL PREPARATIONS > D07A CORTICOSTEROIDS, PLAIN > D07AA Corticosteroids, weak (group I) > D07AA02 Hydrocortisone
- Anatomical Therapeutic Chemical (ATC) classification > D DERMATOLOGICALS > D07 CORTICOSTEROIDS, DERMATOLOGICAL PREPARATIONS > D07X CORTICOSTEROIDS, OTHER COMBINATIONS > D07XA Corticosteroids, weak, other combinations > D07XA01 Hydrocortisone
- Anatomical Therapeutic Chemical (ATC) classification > H SYSTEMIC HORMONAL PREPARATIONS, EXCL. SEX HORMONES AND INSULINS > H02 CORTICOSTEROIDS FOR SYSTEMIC USE > H02A CORTICOSTEROIDS FOR SYSTEMIC USE, PLAIN > H02AB Glucocorticoids > H02AB09 Hydrocortisone
- Anatomical Therapeutic Chemical (ATC) classification > S SENSORY ORGANS > S01 OPHTHALMOLOGICALS > S01B ANTIINFLAMMATORY AGENTS > S01BA Corticosteroids, plain > S01BA02 Hydrocortisone
- Anatomical Therapeutic Chemical (ATC) classification > S SENSORY ORGANS > S01 OPHTHALMOLOGICALS > S01C ANTIINFLAMMATORY AGENTS AND ANTIINFECTIVES IN COMBINATION > S01CB Corticosteroids/antiinfectives/mydriatics in combination > S01CB03 Hydrocortisone
- Anatomical Therapeutic Chemical (ATC) classification > S SENSORY ORGANS > S02 OTOLOGICALS > S02B CORTICOSTEROIDS > S02BA Corticosteroids > S02BA01 Hydrocortisone
- USP drug classification > Hormonal Agents, Stimulant/Replacement/Modifying (Adrenal) > Hydrocortisone
- Therapeutic category of drugs in Japan > 2  Agents affecting individual organs > 24  Hormones > 245  Adrenal hormone preparations > 2452  Cortisones
- Drug groups > Anti-inflammatory > DG01955  Corticosteroid > DG02068  Glucocorticoid > DG00012  Hydrocortisone
- Drug groups > Dermatological agent > DG03243  Atopic dermatitis agent
- Drug groups > Metabolizing enzyme substrate > DG01633  CYP3A/CYP3A4 substrate > DG00012  Hydrocortisone
- Drug classes > Anti-inflammatory > DG01955  Corticosteroid
- Drug classes > Dermatological agent > DG03243  Atopic dermatitis agent
- Target-based classification of drugs > Nuclear receptors > Estrogen like receptors > 3-Ketosteroid receptor > NR3C1 (GR)
- Drugs listed in the Japanese Pharmacopoeia > Chemicals
- Drug metabolizing enzymes and transporters [br08309.html] > Drug metabolizing enzymes

## Comment
- Same as: C08178
- Therapeutic category: 2452
- ATC code: A01AC03 A07EA02 C05AA01 D07AA02 D07XA01 H02AB09 S01BA02 S01CB03 S02BA01
- Chemical structure group: DG00012
- Product (DG00012): D00088<JP/US> D00165<US> D00977<JP> D00978<JP/US> D01619<JP/US> D01886<JP> D02288<US>

## Cross-references
- CAS: 125-04-2
- PubChem: 7848041
- LigandBox: D00978
- NIKKAJI: J5.365A
